MNXR145881: phosphatidate transport via ABC system (n-C18:0, periplasm)

Reaction: H(+) (MNXM1) [side 1] + ADP (MNXM40333) [side 1] + 1,2-dioctadecanoyl-sn-glycerol 3-phosphate (MNXM737491) [side 2] + phosphate (MNXM9) [side 1] = ATP (MNXM3) [side 1] + 1,2-dioctadecanoyl-sn-glycerol 3-phosphate (MNXM737491) [side 1] + H2O (WATER) [side 1]
Mass and charge balanced. Transport between compartments.
Compounds:
- H(+) (MNXM1; mnx:PROTON), H, charge 1, SMILES [H+]
- ADP (MNXM40333; chebi:456216), C10H12N5O10P2, charge -3, SMILES NC1=NC=NC2=C1N=CN2[C@@H]1O[C@H](COP(=O)([O-])OP(=O)([O-])[O-])[C@@H](O)[C@H]1O
- 1,2-dioctadecanoyl-sn-glycerol 3-phosphate (MNXM737491; seedM:cpd15526)
- phosphate (MNXM9; chebi:43474), HO4P, charge -2, SMILES [H]OP(=O)([O-])[O-]
- ATP (MNXM3; chebi:30616), C10H12N5O13P3, charge -4, SMILES NC1=NC=NC2=C1N=CN2[C@@H]1O[C@H](COP(=O)([O-])OP(=O)([O-])OP(=O)([O-])[O-])[C@@H](O)[C@H]1O
- H2O (WATER; mnx:WATER), H2O, charge 0, SMILES [H]O[H]

The same reaction in each source database:
- ModelSEED rxn09058 (phosphatidate transport via ABC system (n-C18:0, periplasm); PA180abcpp; phosphatidate transport via ABC system (n-C18:0)): H2O [inside] + ATP [inside] + 1,2-dioctadecanoyl-sn-glycerol 3-phosphate [inside] = ADP [inside] + Phosphate [inside] + H+ [inside] + 1,2-dioctadecanoyl-sn-glycerol 3-phosphate [outside]
